MNXR113004: D-alanine:(R)-lactate ligase (ADP-forming)

Reaction: D-alanine + (R)-lactate + ATP = ADP + D-alanyl-(R)-lactate + phosphate
Mass and charge balanced.
Compounds:
- D-alanine (MNXM1105731; chebi:57416), C3H7NO2, charge 0, SMILES C[C@@H]([NH3+])C(=O)[O-]
- (R)-lactate (MNXM1371362; chebi:16004), C3H5O3, charge -1, SMILES C[C@@H](O)C(=O)[O-]
- ATP (MNXM3; chebi:30616), C10H12N5O13P3, charge -4, SMILES NC1=NC=NC2=C1N=CN2[C@@H]1O[C@H](COP(=O)([O-])OP(=O)([O-])OP(=O)([O-])[O-])[C@@H](O)[C@H]1O
- ADP (MNXM40333; chebi:456216), C10H12N5O10P2, charge -3, SMILES NC1=NC=NC2=C1N=CN2[C@@H]1O[C@H](COP(=O)([O-])OP(=O)([O-])[O-])[C@@H](O)[C@H]1O
- D-alanyl-(R)-lactate (MNXM8485; chebi:61166), C6H11NO4, charge 0, SMILES C[C@@H]([NH3+])C(=O)O[C@H](C)C(=O)[O-]
- phosphate (MNXM9; chebi:43474), HO4P, charge -2, SMILES [H]OP(=O)([O-])[O-]
EC numbers: 6.1.2.1 (D-alanine--(R)-lactate ligase); 6.3.2.4 (D-alanine--D-alanine ligase)

The same reaction in each source database:
- KEGG R09588 (D-alanine:(R)-lactate ligase (ADP-forming)): D-Alanine + (R)-Lactate + ATP <=> D-Alanyl-(R)-lactate + ADP + Orthophosphate
- MetaCyc RXN-11298: D-alanine + (R)-lactate + ATP => D-alanyl-D-lactate + ADP + phosphate
- Rhea 37347: (R)-lactate + D-alanine + ATP = D-alanyl-(R)-lactate + ADP + phosphate
- SABIO-RK 9613: ATP + D-Alanine + D-Lactate = ADP + Phosphate + D-Alanyl-D-lactate
- ModelSEED rxn16431 (D-alanine:(R)-lactate ligase (ADP-forming); D-alanine-(R)-lactate ligase; R09588; VanA; VanB; VanD): ATP + D-Alanine + D-Lactate = ADP + Phosphate + D-Alanyl-(R)-lactate
